SNORD72 (Homo sapiens): relations recorded in Comparative Toxicogenomics Database

SNORD72 is affected by S-(1,2-dichlorovinyl)-L-cysteine [PMID 35811015]; Securinine [PMID 32662633]; lipopolysaccharide [PMID 35811015].